Organism: Homo sapiens
Source: UniProt tissue, tissue

Members (2):
1. COL1A1, COL1A2

Category: Bones the fibrils are mineralized with calcium hydroxyapatite